Methylmalonate <=> (S)-Methylmalonate semialdehyde
KEGG reaction R03872

Equation:
Methylmalonate <=> (S)-Methylmalonate semialdehyde

Compounds:
* Methylmalonate (C02170, C4H6O4)
* (S)-Methylmalonate semialdehyde (C06002, C4H6O3)

Substrate-product pairs:
* Methylmalonate / (S)-Methylmalonate semialdehyde (RC00242)

Pathways:
* Propanoate metabolism (map00640)
* Metabolic pathways (map01100)

Comment:
* incomplete reaction
